Relations of Homo sapiens CAST in Comparative Toxicogenomics Database, through Pathway Commons
Gene-to-gene relations here were derived automatically, often by joining two papers through a shared chemical. They need not mean that one gene acts on the other.

CAST changes the state of AR [PMID 18726991].
CAST has its expression controlled by NOG [PMID 27188386].
CAST has its state changed by AQP7 [PMID 11972053, 32406909]; AQP9 [PMID 11972053, 19341753, 32406909]; AS3MT [PMID 28537708, 32406909]; CTSL [PMID 23968587, 32406909]; GSTO1 [PMID 16930657, 32406909]; OGA; PNP [PMID 12928150, 19248796, 32406909]; SLCO1B1 [PMID 16479312, 32406909].
CAST is affected by 17beta-estradiol [PMID 20823114]; 3-methylcholanthrene [PMID 20348232]; 4,4'-sulfonyldiphenol [PMID 25912373]; Arsenic [PMID 31398423]; CGP 52608 [PMID 28238834]; Diallyl sulfide [PMID 17647244]; Enterolactone [PMID 19167446]; FR900359 [PMID 37730182]; N(alpha)-methyl-L-tryptophan [PMID 31054353]; acrolein [PMID 32699268]; aflatoxin B1 [PMID 27153756]; all-trans-retinoic acid [PMID 33167477]; alpha-pinene [PMID 32699268]; antimycin A [PMID 33512557]; aristolochic acid A [PMID 33212167]; arsenite(3-) [PMID 32406909]; artenimol; benzo[a]pyrene [PMID 20064835, 27901495]; benzo[a]pyrene diol epoxide I [PMID 26238291]; bisphenol A [PMID 31675489, 37567409]; bucladesine [PMID 20823114]; butanal [PMID 26079696]; caffeine [PMID 35688186]; carcinogenic agent [PMID 22269147]; cisplatin [PMID 21151649, 27392435].
CAST is affected by coumestrol [PMID 19167446]; crocidolite asbestos [PMID 29523930]; cyclosporin A [PMID 25562108]; deguelin [PMID 33512557]; diallyl disulfide [PMID 17647244]; dorsomorphin [PMID 27188386]; doxorubicin [PMID 29803840]; entinostat [PMID 26272509, 27188386]; enzyme inhibitor [PMID 23301498]; ethyl methanesulfonate [PMID 23649840]; formaldehyde [PMID 23649840]; gallic acid [PMID 34408198]; hydrogen peroxide [PMID 20044591]; ivermectin [PMID 32959892]; medroxyprogesterone acetate [PMID 20823114]; methylmercury chloride [PMID 23179753, 27188386, 28001369]; mutagen [PMID 22269147]; ozone [PMID 32699268]; phenylmercury acetate [PMID 26272509, 27188386]; piroxicam [PMID 21858171]; potassium dichromate [PMID 23718831]; ribonucleotide; rotenone [PMID 33512557]; silicon dioxide [PMID 25895662]; sodium arsenite [PMID 12016162].
CAST is affected by tebufenpyrad [PMID 33512557]; temozolomide [PMID 31758290]; tert-butyl hydroperoxide [PMID 15336504]; testosterone [PMID 33359661]; trichostatin A [PMID 24935251]; valproic acid [PMID 19101580, 23179753, 24383497, 24935251, 25979313, 26272509 and 3 more]; volatile organic compound [PMID 32699268].
CAST is in a complex with AHR; G3BP1; RORA.